# SLC9A5
Type: protein
Organism: Homo sapiens
Identifier: Q14940
Protein name: Sodium/hydrogen exchanger 5

Curated causal relations that act on it:
CSNK2A1 (Casein kinase II subunit alpha) down-regulates the activity of SLC9A5 by phosphorylation at Thr714 (EESDSSEtEKEDDEG), Ser712 (EEEESDSsETEKEDD), Ser709 (SEEEEEEsDSSETEK), Ser702 (AVILTVEsEEEEEES), Ser711 (EEEEESDsSETEKED).
  Evidence (PMID 21296876; in vitro): CK2 phosphorylation of an acidic Ser/Thr di-isoleucine motif in the Na+/H+ exchanger NHE5 isoform promotes association with beta-arrestin2 and endocytosis

GRK2 (G protein-coupled receptor kinase 2) down-regulates the activity of SLC9A5 by phosphorylation at Ser712 (EEEESDSsETEKEDD), Ser711 (EEEEESDsSETEKED), Ser702 (AVILTVEsEEEEEES), Thr714 (EESDSSEtEKEDDEG), Ser709 (SEEEEEEsDSSETEK).
  Evidence (PMID 21296876): Simultaneous mutation of five Ser/Thr residues within 702-714 to Ala ((702)ST/AA(714)) abolished phosphorylation and binding of beta-arrestin2. In transfected cells, the CK2 catalytic alpha subunit formed a complex with NHE5 and decreased wild-type but not (702)ST/AA(714) NHE5 activity, further supporting a regulatory role for this kinase. The rate of internalization of (702)ST/AA(714) was also diminished and relatively insensitive to overexpression of beta-arrestin2.

ARRB1 (Beta-arrestin-1) down-regulates the activity of SLC9A5 by relocalization.
  Evidence (PMID 21296876): Internalization of the Na(+)/H(+) exchanger NHE5 into recycling endosomes is enhanced by the endocytic adaptor proteins beta-arrestin1 and -2, best known for their preferential recognition of ligand-activated G protein-coupled receptors (GPCRs)

ARRB2 (Beta-arrestin-2) down-regulates the activity of SLC9A5 by relocalization.
  Evidence (PMID 21296876): Internalization of the Na(+)/H(+) exchanger NHE5 into recycling endosomes is enhanced by the endocytic adaptor proteins beta-arrestin1 and -2, best known for their preferential recognition of ligand-activated G protein-coupled receptors (GPCRs)